EC 3.2.1.67: galacturonan 1,4-alpha-galacturonidase (BRENDA) (part 2 of 5)
Reaction: [(1->4)-alpha-D-galacturonide]n + H2O = [(1->4)-alpha-D-galacturonide]n-1 + D-galacturonate

Barense, R.I.; Chellegatti, M.A.d.S.C.; Fonseca, M.J.V.; Said, S. Partial purification and characterization of exopolygalacturonase II and III of Penicillium frequentans (2001), Braz. J. Microbiol., 32, 327-330.
Organisms: Penicillium glabrum
Protein: two isozymes
Molecular weight: 63000 Da (gel filtration, exo-PGII); 79000 Da (gel filtration, exo-PGIII)
pH optimum: 5 (exo-PGII); 5.8 (exo-PGIII)
Temperature optimum: 50 °C (both isozymes)
Names used: Exo-PG

Parisot, J.; Langlois, V.; Sakanyan, V.; Rabiller, C. Cloning expression and characterization of a thermostable exopolygalacturonase from Thermotoga maritima (2003), Carbohydr. Res., 338, 1333-1337.
Organisms: Thermotoga maritima
Substrates and products: (1,4-alpha-D-galacturonide)n + H2O -> beta-D-galacturonic acid (inversion of configuration during hydrolysis of alpha-1,4-linkage); inversion of configuration during hydrolysis of alpha-1,4-linkage
Subunits: x * 51300, deduced from genen sequence
Molecular weight: 51300 Da (x * 51300, deduced from genen sequence)
pH optimum: 6
Temperature optimum: 95 °C
Thermal stability: 90 °C (5 h, 90% of residual activity); 100 °C (30 min, 50% residual activity)
Purification: expressed in Escherichia coli

Miyairi, K.; Toyoda, M.; Okuno, T. Purification and characterization of endo- and exo-polygalacturonases from Fomitopsis cytisina (2001), J. Appl. Glycosci., 48, 105-114.
Organisms: Fomitopsis cytisina
Substrates and products: (1,4-alpha-D-galacturonide)9 + H2O -> ?; no substrate: 4,5-dehydrogalacturonosyl-alpha-D-trigalacturonic acid
Source tissue: culture fluid
Post-translational modification: glycoprotein (deglycosilation results in decrease of molecular mass by 44000 Da)
Subunits: x * 50000-60000, SDS-PAGE
pI: 4 (isoelectric focusing)

Cabanne, C.; Doneche, B. Purification and characterization of two isozymes of polygalacturonase from Botrytis cinerea. Effect of calcium ions on polygalacturonase activity (2002), Microbiol. Res., 157, 183-189.
Organisms: Botrytis cinerea
Substrates and products: (1,4-alpha-D-galacturonide)n + H2O -> D-galacturonic acid
Specific activity: 0.6 µmol/min/mg (pH 4.5, 30°C)
Localisation: extracellular
Subunits: monomer (1 * 65000, SDS-PAGE)
Molecular weight: 63000 Da (gel filtration); 65000 Da (1 * 65000, SDS-PAGE)
pH optimum: 4.5
pH range: 3-6
pI: 8 (isoelectric focusing)

Chellegatti, M.A.d.S.C.; Fonseca, M.J.V.; Said, S. Purification and partial characterization of exopolygalacturonase I from Penicillium frequentans (2002), Microbiol. Res., 157, 19-24.
Organisms: Penicillium glabrum
Substrates and products: sodium polypectate + H2O -> ?
Localisation: extracellular
Post-translational modification: glycoprotein (carbohydrate content 81%)
Subunits: monomer (1 * 74000, SDS-PAGE)
Molecular weight: 74000 Da (gel filtration)
pH optimum: 3.9
Temperature optimum: 50 °C
pI: 4.2 (isoelectric focusing)

Isshiki, A.; Akimitsu, K.; Ishii, H.; Yamamoto, H. Purification of polygalacturonases produced by the pear scab pathogens, Venturia nashicola and Venturia pirina (2000), Physiol. Mol. Plant Pathol., 56, 263-271.
Organisms: Venturia pyrina
Source tissue: mycelium
Subunits: N-terminal amino acid sequence
pH optimum: 5

Tanaka, R.; Ikeda, M.; Funatsuki, K.; Yukioka, H.; Hashimoto, Y.; Fujimoto, S.; Takata, M.; Katoh, K.; Konno, H. Molecular cloning and cytochemical analysis of exopolygalacturonase from carrot (2002), Planta, 215, 735-744.
Organisms: Daucus carota
Protein: L. cv. Kintoki
Natural substrates and products: enzyme is involved in degradation of pectic molecules during root development
Source tissue: root (predominantly in root meristemand elongation regions of the root)
Post-translational modification: glycoprotein (five potential N-glycosilation sites); proteolytic modification (sequence contains a signal peptide of 23 amino acids)
Subunits: x * 40200, deduced from gene sequence, mature enzyme
Molecular weight: 40200 Da (x * 40200, deduced from gene sequence, mature enzyme)

Silva, D.; Tokuioshi, K.; Da Silva Martins, E.; Da Silva, R.; Gomes, E. Production of pectinase by solid-state fermentation with Penicillium viridicatum RFC3 (2005), Proc. Biochem., 40, 2885-2889.
Organisms: Penicillium viridicatum
Source tissue: cell culture
Names used: Exo-PG; exo-polygalacturonase

Kluskens, L.D.; van Alebeek, G.J.; Walther, J.; Voragen, A.G.; de Vos, W.M.; van der Oost, J. Characterization and mode of action of an exopolygalacturonase from the hyperthermophilic bacterium Thermotoga maritima (2005), FEBS J., 272, 5464-5473.
Organisms: Thermotoga maritima
Substrates and products: (1,4-alpha-D-galacturonide)2 + H2O -> D-galacturonic acid; (1,4-alpha-D-galacturonide)3 + H2O -> D-galacturonic acid; (1,4-alpha-D-galacturonide)4 + H2O -> D-galacturonic acid; (1,4-alpha-D-galacturonide)5 + H2O -> D-galacturonic acid; (1,4-alpha-D-galacturonide)6 + H2O -> D-galacturonic acid; (1,4-alpha-D-galacturonide)7 + H2O -> D-galacturonic acid; (1,4-alpha-D-galacturonide)8 + H2O -> D-galacturonic acid; (1,4-alpha-D-galacturonide)n + H2O -> D-galacturonic acid
KM: 0.06 mM for (1,4-alpha-D-galacturonide)n (30 mM phosphate buffer pH 6.5, 80°C); 0.06 mM for (1,4-alpha-D-galacturonide)8 (30 mM phosphate buffer pH 6.5, 80°C); 0.07 mM for (1,4-alpha-D-galacturonide)7 (30 mM phosphate buffer pH 6.5, 80°C); 0.11 mM for (1,4-alpha-D-galacturonide)6 (30 mM phosphate buffer pH 6.5, 80°C); 0.24 mM for (1,4-alpha-D-galacturonide)5 (30 mM phosphate buffer pH 6.5, 80°C); 0.29 mM for (1,4-alpha-D-galacturonide)4 (30 mM phosphate buffer pH 6.5, 80°C); 0.34 mM for (1,4-alpha-D-galacturonide)3 (30 mM phosphate buffer pH 6.5, 80°C); 0.34 mM for (1,4-alpha-D-galacturonide)2 (30 mM phosphate buffer pH 6.5, 80°C)
kcat: 182 s-1 for (1,4-alpha-D-galacturonide)2 (30 mM phosphate buffer pH 6.5, 80°C); 685 s-1 for (1,4-alpha-D-galacturonide)3 (30 mM phosphate buffer pH 6.5, 80°C); 821 s-1 for (1,4-alpha-D-galacturonide)6 (30 mM phosphate buffer pH 6.5, 80°C); 829 s-1 for (1,4-alpha-D-galacturonide)4 (30 mM phosphate buffer pH 6.5, 80°C); 843 s-1 for (1,4-alpha-D-galacturonide)8 (30 mM phosphate buffer pH 6.5, 80°C); 860 s-1 for (1,4-alpha-D-galacturonide)7 (30 mM phosphate buffer pH 6.5, 80°C); 934 s-1 for (1,4-alpha-D-galacturonide)5 (30 mM phosphate buffer pH 6.5, 80°C); 936 s-1 for (1,4-alpha-D-galacturonide)n (30 mM phosphate buffer pH 6.5, 80°C)
Localisation: cytoplasm
Source tissue: cell culture
Subunits: tetramer (4 * 50000, molecular weight of the monomer deduced from sequence)
Molecular weight: 50000 Da (4 * 50000, molecular weight of the monomer deduced from sequence); 212000 Da (gel filtration)
pH optimum: 6.4
Temperature optimum: 80 °C
Cloning: expression in Escherichia coli
Purification: anion-exchange chromatography
Names used: PelB

Li, R.; Rimmer, R.; Buchwaldt, L.; Sharpe, A.G.; Seguin-Swartz, G.; Coutu, C.; Hegedus, D.D. Interaction of Sclerotinia sclerotiorum with a resistant Brassica napus cultivar: expressed sequence tag analysis identifies genes associated with fungal pathogenesis (2004), Fungal Genet. Biol., 41, 735-753.
Organisms: Sclerotinia sclerotiorum
Names used: exopolygalacturonase; SSXPG1; SSXPG2

Celestino, S.M.; Maria de Freitas, S.; Javier Medrano, F.; Valle de Sousa, M.; Filho, E.X. Purification and characterization of a novel pectinase from Acrophialophora nainiana with emphasis on its physicochemical properties (2006), J. Biotechnol., 123, 33-42.
Organisms: Acrophialophora nainiana
Substrates and products: pectin + H2O -> digalacturonate + D-galacturonic acid
Activators (+): 2-mercaptoethanol; 5,5'-dithiobis(2-nitrobenzoic acid); diethylpyrocarbonate; dithiothreitol; L-cysteine; L-tryptophan
Inhibitors (-): 1-bromo-2,5-pyrolidinedione; Al3+; Ca2+; Cu2+; Fe2+; Mn2+; Zn2+
Localisation: extracellular
Source tissue: cell culture
Molecular weight: 30750 Da (mass spectrometry)
pH optimum: 8
Temperature optimum: 60 °C
Thermal stability: 50 °C (50% activity after 7 days); 60 °C (50% activity after 20 min); 70 °C (50% activity after 3 min)
Names used: PECI; pectinase

Stratilova, E.; Dzurova, M.; Malovikova, A.; Omelkova, J. Oligogalacturonate hydrolase from carrot roots (2006), Z. Naturforsch. C, 60, 899-905.
Organisms: Daucus carota
Protein: cv. Tiptop
Substrates and products: (1,4-alpha-D-galacturonide)2 + H2O -> D-galacturonic acid; (1,4-alpha-D-galacturonide)3 + H2O -> D-galacturonic acid; (1,4-alpha-D-galacturonide)4 + H2O -> D-galacturonic acid; (1,4-alpha-D-galacturonide)5 + H2O -> D-galacturonic acid; (1,4-alpha-D-galacturonide)6 + H2O -> D-galacturonic acid; (1,4-alpha-D-galacturonide)7 + H2O -> D-galacturonic acid; (1,4-alpha-D-galacturonide)8 + H2O -> D-galacturonic acid; pectic acid + H2O -> D-galacturonic acid
KM: 0.02 mM for (1,4-alpha-D-galacturonide)8 (0.1 M acetate buffer pH 3.8, 30°C); 0.029 mM for (1,4-alpha-D-galacturonide)7 (0.1 M acetate buffer pH 3.8, 30°C); 0.057 mM for (1,4-alpha-D-galacturonide)6 (0.1 M acetate buffer pH 3.8, 30°C); 0.077 mM for (1,4-alpha-D-galacturonide)5 (0.1 M acetate buffer pH 3.8, 30°C); 0.1 mM for (1,4-alpha-D-galacturonide)4 (0.1 M acetate buffer pH 3.8, 30°C); 0.19 mM for (1,4-alpha-D-galacturonide)3 (0.1 M acetate buffer pH 3.8, 30°C); 0.86 mM for (1,4-alpha-D-galacturonide)2 (0.1 M acetate buffer pH 3.8, 30°C)
kcat: 0.17 s-1 for (1,4-alpha-D-galacturonide)2 (0.1 M acetate buffer pH 3.8, 30°C); 0.31 s-1 for (1,4-alpha-D-galacturonide)8 (0.1 M acetate buffer pH 3.8, 30°C); 0.33 s-1 for (1,4-alpha-D-galacturonide)7 (0.1 M acetate buffer pH 3.8, 30°C); 0.44 s-1 for (1,4-alpha-D-galacturonide)3 (0.1 M acetate buffer pH 3.8, 30°C); 0.52 s-1 for (1,4-alpha-D-galacturonide)4 (0.1 M acetate buffer pH 3.8, 30°C); 0.57 s-1 for (1,4-alpha-D-galacturonide)5 (0.1 M acetate buffer pH 3.8, 30°C); 0.59 s-1 for (1,4-alpha-D-galacturonide)6 (0.1 M acetate buffer pH 3.8, 30°C)
Localisation: extracellular
Source tissue: cell culture
Post-translational modification: glycoprotein (N-glycosidase F cleavage reduced the apparent molecular weight on SDS-PAGE from 54 kDa to 31.5 kDa)
Molecular weight: 50000 Da (gel filtration)
pH optimum: 3.8
Temperature optimum: 70 °C
pI: 4.5
Thermal stability: 60 °C (90% activity after 2 h at 60°C, rapid decrease of activity at 70°C)
Purification: 3 chromatography steps
Names used: oligogalacturonate hydrolase

Stratilova, E.; Dzurova, M.; Breierova, E.; Omelkova, J. Purification and biochemical characterization of polygalacturonases produced by Aureobasidium pullulans (2005), Z. Naturforsch. C, 60, 91-96.
Organisms: Aureobasidium pullulans
Substrates and products: (1,4-alpha-D-galacturonide)2 + H2O -> D-galacturonic acid; pectic acid + H2O -> D-galacturonic acid
Localisation: extracellular
Source tissue: cell culture
Molecular weight: 54000 Da (gel filtration)
pH optimum: 5.4
Temperature optimum: 60 °C
Thermal stability: 30 °C (stable below 30°C)
Purification: partially purified by chromatography
Names used: exopolygalacturonase

Stratilova, E.; Dzurova, M.; Breierova, E.; Malovikova, A.; Omelkova, J. The life style of Aureobasidium pullulans and the multiple forms of its polygalacturonase (2006), Biologia, 61, 257-262.
Organisms: Aureobasidium pullulans
Localisation: extracellular
Source tissue: culture medium (the enzyme is produced during the whole growth phase)
Names used: exopolygalacturonase

Gupta, S.; Kapoor, M.; Sharma, K.K.; Nair, L.M.; Kuhad, R.C. Production and recovery of an alkaline exo-polygalacturonase from Bacillus subtilis RCK under solid-state fermentation using statistical approach (2008), Biores. Technol., 99, 937-945.
Organisms: Bacillus subtilis, Bacillus subtilis RKC
Protein: 1.7fold increase in production of an alkaline exo-polygalacturonase under solid-state fermentation is obtained by optimizing medium components by response surface methodology [Bacillus subtilis, Bacillus subtilis RKC]
Names used: alkaline exo-polygalacturonase [Bacillus subtilis]

Mendes de Freitas, P.; Martin, N.; Silva, D.; da Silva, R.; Gomes, E. Production and partial characterization of polygalacturonases produced by thermophilic Monascus sp N8 and by thermotolerant Aspergillus sp N12 on solid-state fermentation (2006), Braz. J. Microbiol., 37, 302-306.
Organisms: Aspergillus sp., Aspergillus sp. N12, Monascus sp. (in: Fungi), Monascus sp. (in: Fungi) N8
Substrates and products: pectin + H2O -> D-galacturonic acid + ? [Aspergillus sp., Monascus sp. (in: Fungi), Aspergillus sp. N12, Monascus sp. (in: Fungi) N8]
Localisation: extracellular [Aspergillus sp., Monascus sp. (in: Fungi)]
Source tissue: culture supernatant (exo-polygalacturonase production carried out in solid-state fermentation is maximal using wheat bran/orange bagasse mixture) [Aspergillus sp.]; culture supernatant (exoolygalacturonase production carried out in solid-state fermentation is maximal using wheat bran/sugar cane bagasse/orange bagasse mixture) [Monascus sp. (in: Fungi)]
pH optimum: 5.5 [Aspergillus sp., Monascus sp. (in: Fungi)]
pH range: 4.5-6 (pH 4.5: about 75% of maximal activity, pH 6: about 70% of maximal activity) [Monascus sp. (in: Fungi)]; 4.5-6 (pH 4.5: about 75% of maximal activity, pH 6: about 80% of maximal activity) [Aspergillus sp.]
Temperature optimum: 50 °C [Aspergillus sp.]; 60 °C [Monascus sp. (in: Fungi)]
Temperature range: 45-65 °C (45°C: about 65% of maximal activity, 65°C: about 65% of maximal activity) [Monascus sp. (in: Fungi)]; 45-65 °C (45°C: about 75% of maximal activity, 65°C: about 55% of maximal activity) [Aspergillus sp.]
pH stability: 4 (stable at) [Aspergillus sp.]; 4.5-6 [Monascus sp. (in: Fungi)]
Thermal stability: 50 °C (1 h, in absence of substrate, stable) [Aspergillus sp., Monascus sp. (in: Fungi)]; 60 °C (1 h, complete inactivation) [Aspergillus sp., Monascus sp. (in: Fungi)]
Names used: Exo-PG [Aspergillus sp., Monascus sp. (in: Fungi)]; exo-polygalacturonase [Aspergillus sp., Monascus sp. (in: Fungi)]

Diaz, A.B.; Caro, I.; de Ory, I.; Blandino, A. Evaluation of the conditions for the extraction of hydrolytic enzymes obtained by solid state fermentation from grape pomace (2007), Enzyme Microb. Technol., 41, 302-306.
Organisms: Aspergillus awamori
Substrates and products: pectin + H2O -> D-galacturonic acid + ?
Purification: evaluation of the conditions for the extraction of exo-polygalacturonase obtained by solid state fermentation from grape pomace
Names used: exo-polygalacturonase

Abbott, D.W.; Boraston, A.B. The structural basis for exopolygalacturonase activity in a family 28 glycoside hydrolase (2007), J. Mol. Biol., 368, 1215-1222.
Organisms: Yersinia enterocolitica
Crystal structure: structure of an in a native form (solved to 2.19 A resolution) and a digalacturonic acid product complex (solved to 2.10 A resolution). The enzyme is crystallized in space group P2(1) by the hanging-drop, vapor-diffusion method at 18 °C in 20% (w/v) PEG 4000, 0.1 M nickel sulfate, 0.1 M sodium acetate, pH 4.2
Cloning: the YeGH28 construct is then transformed into BL21 DE3 star cells
Names used: exopolygalacturonase; YeGH2

Silva, D.; Martins, E.S.; Leite, R.S.; Da Silva, R.; Ferreira, V.; Gomes, E. Purification and characterization of an exo-polygalacturonase produced by Penicillium viridicatum RFC3 in solid-state fermentation (2007), Proc. Biochem., 42, 1237-1243.
Organisms: Penicillium viridicatum, Penicillium viridicatum RFC
Substrates and products: esterified pectin + H2O -> D-galacturonic acid + ? [Penicillium viridicatum, Penicillium viridicatum RFC]
Metals and ions: Ba2+ (10 mM, increased the enzyme activity by 96%) [Penicillium viridicatum]
Inhibitors (-): Ag+ (10 mM, 50% inhibition) [Penicillium viridicatum]; Al3+ (10 mM, 56% inhibition) [Penicillium viridicatum]; Co2+ (10 mM,54% inhibition) [Penicillium viridicatum]; Cr3+ (10 mM, complete inhibition) [Penicillium viridicatum]; Cu2+ (10 mM, complete inhibition) [Penicillium viridicatum]; EDTA (10 mM, 40% inhibition) [Penicillium viridicatum]; Fe2+ (10 mM, complete inhibition) [Penicillium viridicatum]; Hg2+ (10 mM, complete inhibition) [Penicillium viridicatum]; K+ (10 mM, 40% inhibition) [Penicillium viridicatum]; Mg2+ (10 mM, 23% inhibition) [Penicillium viridicatum]; Mn2+ (10 mM, complete inhibition) [Penicillium viridicatum]; Ni2+ (10 m, 58% inhibition) [Penicillium viridicatum]; Zn2+ (10 mM, 36% inhibition) [Penicillium viridicatum]
KM: the apparent Km-value with apple pectin as substrate is 1.82 mg/ml [Penicillium viridicatum]
Specific activity: 356.7 µmol/min/mg [Penicillium viridicatum]
Subunits: x * 24100, SDS-PAGE [Penicillium viridicatum]
Molecular weight: 24100 Da (x * 24100, SDS-PAGE) [Penicillium viridicatum]
pH optimum: 6 [Penicillium viridicatum]
pH range: 5-8 (pH 5.0: about 50% of maximal activity, pH 8.0: about 55% of maximal activity) [Penicillium viridicatum]
Temperature optimum: 60 °C [Penicillium viridicatum]
Temperature range: 35-65 °C (35°C: about 65% of maximal activity, 65°C: about 50% of maximal activity) [Penicillium viridicatum]
pI: 6.5 (isoelectric focusing) [Penicillium viridicatum]
pH stability: 7-10 (stable) [Penicillium viridicatum]
Thermal stability: 45 °C (1 h, enzyme preserved 60-75% of its original activity) [Penicillium viridicatum]; 60 °C (1 h, enzyme preserved 18% of its original activity) [Penicillium viridicatum]; 70 °C (1 h, enzyme preserved 8% of its original activity) [Penicillium viridicatum]
Stability: 10 mM Ba2+ increases thermal stability by 30%, besides increasing its stability at acid pH [Penicillium viridicatum]

Botella, C.; Diaz, A.; de Ory, I.; Webb, C.; Blandino, A. Xylanase and pectinase production by Aspergillus awamori on grape pomace in solid state fermentation (2007), Process Biochem., 42, 98-101.
Organisms: Aspergillus awamori
Protein: effects of substrate conditioning such as initial moisture content, particle size and the addition of extra carbon sources in the production of exopolygalacturonase by Aspergillus awamori in solid state fermentation
Names used: Exo-PG

Drone, J.; Dion, M.; Tellier, C.; Rabiller, C. In vivo selection for the enhancement of Thermotoga maritima exopolygalacturonase activity at neutral pH and low temperature (2007), Protein Eng. Des. Sel., 20, 7-14.
Organisms: Thermotoga maritima
Application: analysis (development of an Escherichia coli-based metabolic selection system for the uncovering of new oligogalacturonate-active enzymes. Based on the expression of the specific permease TogMNAB, this system enables the entry of oligogalacturonates into the cytoplasm of Escherichia coli thus providing a modified strain usable for this purpose. This tool is used for the metabolic selection of Thermotoga maritima exopolygalacturonase (TmGalU) mutants enabling the uptake of sodium trigalacturonate as the sole carbon source by the bacterium. In one round of error-prone PCR and selection, mutants of TmGalU with a 4fold increased turnover at pH 7.0 and 2fold more active at 37°C than wild-type enzyme are isolated)
Names used: exopolygalacturonase; TmGalU

Flodrova, D.; Dzurova, M.; Liskova, D.; Mohand, F.A.; Mislovicova, D.; Malovikova, A.; Voburka, Z.; Omelkova, J.; Stratilova, E. Pectate hydrolases of parsley (Petroselinum crispum) roots (2007), Z. Naturforsch. C, 62, 382-388.
Organisms: Petroselinum crispum
Protein: cv. Olomoucka ´ dlouha´
Source tissue: root
pH optimum: 5.2
Names used: exopolygalacturonase

Fahmy, A.S.; El-Beih, F.M.; Mohamed, S.A.; Abdel-Gany, S.S.; Abd-Elbaky, E.A. Characterization of an exopolygalacturonase from Aspergillus niger (2008), Appl. Biochem. Biotechnol., 149, 205-217.
Organisms: Aspergillus niger, Aspergillus niger ATCC 9029
Substrates and products: pectin + H2O -> digalacturonate + D-galacturonic acid + ? [Aspergillus niger, Aspergillus niger ATCC 9029]; polygalacturonic acid + H2O -> ? [Aspergillus niger, Aspergillus niger ATCC 9029]
Inhibitors (-): Ca2+ (at 1 mM 21% inhibition, at 5 mM 35% inhibition) [Aspergillus niger]; Co2+ (at 1 mM 19% inhibition, at 5 mM 45% inhibition) [Aspergillus niger]; Cu2+ (at 1 mM 27% inhibition, at 5 mM 48% inhibition) [Aspergillus niger]; Hg2+ (at 1 mM 17% inhibition, at 5 mM 48% inhibition) [Aspergillus niger]; Mg2+ (at 1 mM 8% inhibition, at 5 mM 22% inhibition) [Aspergillus niger]; Mn2+ (at 1 mM 57% inhibition, at 5 mM 100% inhibition) [Aspergillus niger]; activity on pectin decreases with an increase in degree of esterification [Aspergillus niger]; Ni2+ (at 1 mM 10% inhibition, at 5 mM 37% inhibition) [Aspergillus niger]
Specific activity: 34.7 µmol/min/mg (cell-free broth) [Aspergillus niger]; 418.6 µmol/min/mg (12fold purified enzyme) [Aspergillus niger]
Subunits: monomer (1 * 32000, SDS-PAGE) [Aspergillus niger]
Molecular weight: 32000 Da (gel filtration) [Aspergillus niger]
pH optimum: 5 [Aspergillus niger]
pH range: 3.5-8 [Aspergillus niger]
Temperature optimum: 40 °C [Aspergillus niger]
pI: 7.6 (isoelectric focusing) [Aspergillus niger]
Thermal stability: 30 °C [Aspergillus niger]
Storage: 4°C, 9 months [Aspergillus niger]
Purification: 12fold, by anion exchange chromatography and gel filtration, to homogeneity [Aspergillus niger]
Application: food industry (properties of PGI may be suitable for food processing) [Aspergillus niger]
Names used: exopolygalacturonase [Aspergillus niger]; PGI [Aspergillus niger]; polygalacturonase [Aspergillus niger]

Celorio-Mancera, M.d.e..L.; Carl Greve, L.; Teuber, L.R.; Labavitch, J.M. Identification of endo- and exo-polygalacturonase activity in Lygus hesperus (Knight) salivary glands (2009), Arch. Insect Biochem. Physiol., 70, 122-135.
Organisms: Lygus hesperus
Substrates and products: alpha-1,4-polygalacturonic acid -> D-galacturonic acid; pectin + H2O -> digalacturonate + D-galacturonic acid
Source tissue: salivary gland
Purification: by affinity and ion exchange chromatography
Application: endo- and exo-acting polygalacturonases are produced by western tarnished plant bug
Names used: exo-polygalacturonase; polygalacturonase

Jurick, W.M.; Vico, I.; Gaskins, V.L.; Garrett, W.M.; Whitaker, B.D.; Janisiewicz, W.J.; Conway, W.S. Purification and biochemical characterization of polygalacturonase produced by Penicillium expansum during postharvest decay of Anjou pear (2010), Phytopathology, 100, 42-48.
Organisms: Penicillium expansum
Substrates and products: GalAalpha(1->4)GalAalpha(1->4)GalA + H2O -> GalAalpha(1->4)GalA + D-galacturonic acid; does not hydrolyze digalacturonic acid; sodium polypectate + H2O -> D-galacturonic acid + ?
Specific activity: 5.36 µmol/min/mg (crude enzyme, at pH 5.5, 37°C); 12860 µmol/min/mg (purified enzyme, at pH 5.5, 37°C)
Post-translational modification: no glycoprotein
Subunits: x * 41000, SDS-PAGE
Molecular weight: 41000 Da (x * 41000, SDS-PAGE)
pH optimum: 4.5 (in sodium citrate and sodium acetate buffers)
pH range: 3-6
Temperature optimum: 37 °C
Temperature range: 50 °C
pI: 7.8 (isoelectric focusing)
Thermal stability: 100 °C (the purified enzyme is heat labile as boiling for 5 min reduces approximately 80% of enzyme activity)
Purification: ammonium sulfate precipitation, CM-Sephadex column chromatography, and Sephacryl S-200 gel filtration
Names used: polygalacturonase

de Lima Damasio, A.R.; da Silva, T.M.; Maller, A.; Jorge, J.A.; Terenzi, H.F.; Polizeli, M.d.e.L.T.d.M. Purification and partial characterization of an exo-polygalacturonase from Paecilomyces variotii liquid cultures (2010), Appl. Biochem. Biotechnol., 160, 1496-1507.
Organisms: Paecilomyces variotii
Protein: isolated from decaying hemicellulosic material collected in the state of Sao Paulo, Brazil
Natural substrates and products: pectin + H2O -> galacturonic acid + ? (the enzyme is highly specific for pectin substrates, overview. It hydrolyzes specifically the terminal glycosidic bond of the polymer and releases galacturonic acid the only degradation product); polygalacturonic acid + H2O -> galacturonic acid + ?
Substrates and products: citric pectin + H2O -> galacturonic acid + ? (the enzyme is highly specific for pectin substrates, citric pectins with a degree of esterification of 31%, 63%, and 93% result in 42.7%, 8.3%, and 0.0% relative activity rates, respectively, overview. It hydrolyzes specifically the terminal glycosidic bond of the polymer and releases galacturonic acid the only degradation product); no activity with xylan, overview; sodium polypectate + H2O -> galacturonic acid + ?
Inhibitors (-): Ag+ (50% inhibition at 1 mM, complete inhibition at 10 mM); Al3+ (inhibitory at 10 mM); Co2+ (inhibitory at 10 mM); Fe3+ (inhibitory at 10 mM); Hg2+ (inhibitory at 10 mM); Mg2+ (inhibitory at 10 mM); Mn2+ (inhibitory at 10 mM); no inhibition by Cu2+ and Na+, poor inhibition by K+; Pb2+ (inhibitory at 10 mM); Zn2+ (inhibitory at 10 mM)
KM: kinetics
Specific activity: 298.5 µmol/min/mg (purified native enzyme)
Localisation: extracellular
Subunits: monomer (1 * 77300, SDS-PAGE)
Molecular weight: 77300 Da (gel filtration)
pH optimum: 4
Temperature optimum: 65 °C
pI: 4.37 (isoelectric focusing)
pH stability: 3-6 (purified enzyme, stable)
Thermal stability: 45 °C (purified enzyme, 90 min, completely stable); 55 °C (purified enzyme, half-life is 50.6 min)
Purification: native extracellular enzyme 13fold by anion exchange chromatography and gel filtration to homogeneity
Names used: exo-polygalacturonase

Pijning, T.; van Pouderoyen, G.; Kluskens, L.; van der Oost, J.; Dijkstra, B.W. The crystal structure of a hyperthermoactive exopolygalacturonase from Thermotoga maritima reveals a unique tetramer (2009), FEBS Lett., 583, 3665-3670.
Organisms: Thermotoga maritima
Natural substrates and products: polygalacturonic acid + H2O -> galacturonic acid + ?
Substrates and products: modelling of substrate binding, and active site structure, overview; tetragalacturonic acid + H2O -> galacturonic acid + trigalacturonic acid (modelling of substrate binidng, structure, overview)
Subunits: tetramer (quaternary structure, overview)
Crystal structure: purified enzyme in complex with substrate, hanging drop vapour diffusion method, 20°C, mixing of 0.0015 ml of protein solution containing 12 mg/ml in 10 mM HEPES-NaOH, pH 7.5, and 3 mM NaN3 with 0.0015 ml of reservoir solution containing 10-17% w/v PEG 4000, 0.1 M BESNaOH, pH 6.5, cryoprotection by 17% w/v PEG 4000, 10% v/v PEG 400, 0.1 MBESNaOH, pH 6.5, X-ray diffraction structure determination and analysis at 2.05 A resolution, molecular replacement
Names used: exoPG; exopolygalacturonase; the enzyme belongs to the glycosyl hydrolase family 28, GH28

Gomes, E.; Leite, R.S.; da Silva, R.; Silva, D. Purification of an exopolygalacturonase from Penicillium viridicatum RFC3 produced in submerged fermentation (2009), Int. J. Microbiol., 2009, 631942.
Organisms: Penicillium viridicatum, Penicillium viridicatum RFC3
Protein: isolated from decaying vegetables in Sao Jose do Rio Preto, SP, Brazil [Penicillium viridicatum, Penicillium viridicatum RFC3]
Natural substrates and products: pectin + H2O -> galacturonic acid + ? (the enzyme releases galacturonic acid by hydrolysis of pectin with a high degree of esterification) [Penicillium viridicatum, Penicillium viridicatum RFC3]
Substrates and products: apple pectin + H2O -> galacturonic acid + ? (the activity on citrus pectin is appreciably higher than that on apple pectin) [Penicillium viridicatum, Penicillium viridicatum RFC3]; citric pectin + H2O -> galacturonic acid + ? (the enzyme releases galacturonic acid by hydrolysis of pectin with a high degree of esterification, the substrate shows 92% esterification) [Penicillium viridicatum, Penicillium viridicatum RFC3]
Metals and ions: Ca2+ (Ca2+ enhances the stability of enzyme, and its activity by 10% at 2 mM and 10 mM, and by 30% at 5 mM) [Penicillium viridicatum]; Co2+ (7% inhibition at 10 mM, 7% activation at 2 mM) [Penicillium viridicatum]; Mn2+ (10% inhibition at 10 mM, 10% activation at 2 mM) [Penicillium viridicatum]; Na+ (23% activation at 2 mM, no effect at 10 mM) [Penicillium viridicatum]
Inhibitors (-): Ag+ (7% inhibition at 10 mM, 13% inhibition at 2 mM) [Penicillium viridicatum]; Al3+ (33% inhibition at 2 mM, no inhibition at 10 mM) [Penicillium viridicatum]; Ba2+ (10% inhibition at 2-5 mM) [Penicillium viridicatum]; Co2+ (7% inhibition at 10 mM, 7% activation at 2 mM) [Penicillium viridicatum]; Cu2+ (67% inhibition at 2 mM) [Penicillium viridicatum]; Fe3+ (85% inhibition at 5 mM) [Penicillium viridicatum]; Hg2+ (complete inhibition at 5 mM) [Penicillium viridicatum]; K+ (37% inhibition at 2 mM, 16% inhibition at 10 mM) [Penicillium viridicatum]; Mg2+ (73% inhibition at 2 mM) [Penicillium viridicatum]; Mn2+ (10% inhibition at 10 mM, 10% activation at 2 mM) [Penicillium viridicatum]; Ni2+ (37% inhibition at 2 mM, 19% inhibition at 10 mM) [Penicillium viridicatum]; Zn2+ (complete inhibition at 5 mM) [Penicillium viridicatum]
KM: kinetics in presence and absence of Ca2+, overview [Penicillium viridicatum]
Specific activity: 346.4 µmol/min/mg (purified native enzyme) [Penicillium viridicatum]
Source tissue: submerged culture [Penicillium viridicatum]
Subunits: x * 92000, SDS-PAGE [Penicillium viridicatum]
Molecular weight: 92000 Da (x * 92000, SDS-PAGE) [Penicillium viridicatum]
pH optimum: 5 [Penicillium viridicatum]
pH range: 4-8 (50% of maximal activity at pH 8.0, profile, overview) [Penicillium viridicatum]
Temperature optimum: 50-55 °C [Penicillium viridicatum]
Temperature range: 35-70 °C (profile, overview) [Penicillium viridicatum]
pI: 5.4 (isoelectric focusing) [Penicillium viridicatum]
pH stability: 4-5 (in presence of Ca2+, stable) [Penicillium viridicatum]
Thermal stability: 5-55 °C (purified enzyme, absence of substrate, 1 h, 10 mM Ca2+, 80-100% activity remaining) [Penicillium viridicatum]; 5-35 °C (purified enzyme, absence of substrate, 1 h, 85-100% activity remaining) [Penicillium viridicatum]; 60 °C (purified enzyme, loss of 50% activity in absence of Ca2+ after 25 min, in presence of 10 mM Ca2+ after 37 min) [Penicillium viridicatum]; 70 °C (purified enzyme, absence of substrate, 1 h, 45% activity remaining, 70% in presence of 10 mM Ca2+) [Penicillium viridicatum]
Stability: Ca2+ enhances the stability of enzyme and its activity by 30% [Penicillium viridicatum]
Purification: native enzyme 37.7fold from submerged fermentation to homogeneity [Penicillium viridicatum]
Names used: Exo-PG [Penicillium viridicatum]; exo-polygalacturonase [Penicillium viridicatum]; exopolygalacturonase [Penicillium viridicatum]; PG III [Penicillium viridicatum]; polymethylgalacturonase [Penicillium viridicatum]

Pedrolli, D.; Carmona, E. Purification and characterization of the exopolygalacturonase produced by Aspergillus giganteus in submerged cultures (2010), J. Ind. Microbiol. Biotechnol., 37, 567-573.
Organisms: Aspergillus giganteus, Aspergillus giganteus CCT 3232
Natural substrates and products: citric pectin + H2O -> galacturonic acid + ? [Aspergillus giganteus, Aspergillus giganteus CCT 3232]
Substrates and products: apple pectin + H2O -> galacturonic acid + ? (methylation degree of 75%) [Aspergillus giganteus, Aspergillus giganteus CCT 3232]; citric pectin + H2O -> galacturonic acid + ? (methylation degrees of 34-90%) [Aspergillus giganteus, Aspergillus giganteus CCT 3232]; purified enzyme shows its highest hydrolytic activity with low-esterified and non-esterified substrates, releasing monogalacturonic acid from substrate [Aspergillus giganteus, Aspergillus giganteus CCT 3232]; polygalacturonic acid + H2O -> galacturonic acid + ? [Aspergillus giganteus, Aspergillus giganteus CCT 3232]
Metals and ions: Co2+ (activates) [Aspergillus giganteus]; Mg2+ (activates) [Aspergillus giganteus]; Mn2+ (activates) [Aspergillus giganteus]; no effect by Pb2+ [Aspergillus giganteus]; Na+ (activates) [Aspergillus giganteus]; NH4+ (activates) [Aspergillus giganteus]
Activators (+): 2-mercaptoethanol (activates) [Aspergillus giganteus]; dithiothreitol (activates) [Aspergillus giganteus]
KM: kinetics, overview [Aspergillus giganteus]
kcat: 690 s-1 for polygalacturonic acid (pH 6.0, 55°C) [Aspergillus giganteus]; 770 s-1 for citric pectin (pH 6.0, 55°C) [Aspergillus giganteus]
Specific activity: 419.4 µmol/min/mg (purified enzyme) [Aspergillus giganteus]
Function: physiological function (polygalacturonases are pectinolytic enzymes that catalyze the hydrolysis of the plant cell-wall pectin backbone) [Aspergillus giganteus]
Source tissue: submerged culture (growth on citric pectin as sole carbon source) [Aspergillus giganteus]
Subunits: x * 69700, SDS-PAGE [Aspergillus giganteus]
Molecular weight: 69700 Da (x * 69700, SDS-PAGE) [Aspergillus giganteus]
pH optimum: 6 [Aspergillus giganteus]
pH range: 4.5-7.5 (activity range, profile, overview) [Aspergillus giganteus]
Temperature optimum: 55-60 °C [Aspergillus giganteus]
Temperature range: 35-75 °C (activity range, profile, overview) [Aspergillus giganteus]
pH stability: stable in neutral and alkaline media [Aspergillus giganteus]
Purification: native enzyme 28.1fold from submerged culture by ammonium sulfate fractionation and anion exchange chromatography [Aspergillus giganteus]
Application: food industry (polygalacturonases are widely used in the food industry for juice extraction and clarification) [Aspergillus giganteus]
Names used: exopolygalacturonase [Aspergillus giganteus]